Regulon: LsrR regulon
Organism: Escherichia coli str. K-12 substr. MG1655
Source: RegPrecise 3
Regulator type: Transcription factor
Regulation mode: repressor
Size: 8 genes in 2 operons
Method: comparative genomics reconstruction; positions are relative to the first gene's start codon
Biological process: Quorum sensing; Biofilm formation
Effector: 4,5-dihydroxypentan-2,3-dione
Regulator family: SorC
Regulator locus tag: b1512
Regulog: LsrR - Enterobacteriales

Regulated operons:
Operon lsrA-lsrC-lsrD-lsrB-lsrF-lsrG
  Sites: GAACATATTTAAATCTTTAATGCAATTGTTC at -231 (score 6.7); GAACAAATTAAAAGCAGAAATACATTTGTTC at -63 (score 6.6)
  lsrA (b1513): Autoinducer 2 (AI-2) ABC transport system, fused AI2 transporter subunits and ATP-binding component
  lsrC (b1514): Autoinducer 2 (AI-2) ABC transport system, membrane channel protein LsrC
  lsrD (b1515): Autoinducer 2 (AI-2) ABC transport system, membrane channel protein LsrD
  lsrB (b1516): Autoinducer 2 (AI-2) ABC transport system, periplasmic AI-2 binding protein LsrB
  lsrF (b1517): Autoinducer 2 (AI-2) aldolase LsrF (EC 4.2.1.-)
  lsrG (b1518): Autoinducer 2 (AI-2) modifying protein LsrG
Operon lsrR-lsrK
  Sites: GAACAAATGTATTTCTGCTTTTAATTTGTTC at -216 (score 6.6); GAACAATTGCATTAAAGATTTAAATATGTTC at -48 (score 6.7)
  lsrR (b1512): Quorum sensing transcriptional repgulator of LsrR, SorC family
  lsrK (b1511): Autoinducer 2 (AI-2) kinase LsrK (EC 2.7.1.-)
